TRIM62: innate immunity interactions
Curated in InnateDB. Organism: Homo sapiens.

Complex of 3 interactors (ubiquitination reaction; TRIM62 as enzyme, UBE2D2 as enzyme, TRIM62 as enzyme target). ubiquitinase assay, PMID 23402750